picolinic acid
Homo sapiens, Comparative Toxicogenomics Database, MeSH C030614

Picolinic acid results in decreased activity of protein:
- CASP3 (PMID 19853652)

Picolinic acid results in increased activity of protein:
- CASP3 (PMID 19853652)

Picolinic acid results in decreased glycation of protein:
- HBA1 (PMID 22944053)

Interactions in context:
- picolinic acid inhibits the reaction [Glucose results in increased secretion of CCL2 protein] (PMID 17665966)
- picolinic acid inhibits the reaction [Glucose results in increased secretion of CXCL8 protein] (PMID 17665966)
- picolinic acid inhibits the reaction [Glucose results in increased secretion of IL6 protein] (PMID 17665966)

Effects on cell and tissue processes:
- picolinic acid results in increased fatty acid transport, in Caco-2 Cells (PMID 24767308)
- [sodium arsenite affects heterocycle metabolic process] which results in increased abundance of picolinic acid, in Hep G2 Cells (PMID 38734222)
- picolinic acid results in increased positive regulation of cell death, in Skin, Melanocytes, Cell Line, Tumor (PMID 25810885)
- [Cantharidin affects regulation of cellular metabolic process] which results in decreased abundance of picolinic acid, in Hepatocytes, Cell Line (PMID 32726682)
- [Zoledronic Acid affects regulation of cellular metabolic process] which results in decreased abundance of picolinic acid, in Kidney Tubules, Proximal, Epithelial Cells, Cell Line (PMID 28871336)
